Organism: Sus scrofa (Pig)

Sub-pathway: glutaryl-CoA from L-lysine
Step 6 of 6: Dihydrolipoyllysine-residue succinyltransferase component of 2-oxoglutarate dehydrogenase complex, mitochondrial, gene DLST, UniProt Q9N0F1, EC 2.3.1.61
  N(6)-[(R)-S(8)-succinyldihydrolipoyl]-L-lysyl-[protein] + CoA => N(6)-[(R)-dihydrolipoyl]-L-lysyl-[protein] + succinyl-CoA [RHEA:15213] PMID:10806400
  Cofactors: (R)-lipoate
  Location: Mitochondrion matrix. Nucleus
  Function: Dihydrolipoamide succinyltransferase (E2) component of the 2-oxoglutarate dehydrogenase complex (PubMed:10806400). The 2-oxoglutarate dehydrogenase complex catalyzes the overall conversion of 2-oxoglutarate to succinyl-CoA and CO(2) (PubMed:10806400). The 2-oxoglutarate dehydrogenase complex is mainly active in the mitochondrion (By similarity). A fraction of the 2-oxoglutarate dehydrogenase complex also localizes in the nucleus and is required for lysine succinylation of histones: associates with KAT2A on chromatin and provides succinyl-CoA to histone succinyltransferase KAT2A (By similarity).

Pathway: L-lysine degradation via saccharopine pathway (amino-acid degradation) in Sus scrofa (Pig).
